MNXR178837: TRANS-RXNAVI-26524.ce.brachyexp.CELLOTRIOSE_CELLOTRIOSE

Reaction: PMF (MNXM01) [side 1] + D-cellotriose (MNXM5664) [side 1] = PMF (MNXM01) [side 2] + D-cellotriose (MNXM5664) [side 2]
Mass and charge balanced. Transport between compartments.
Compounds:
- PMF (MNXM01; mnx:PMF), H, charge 1, SMILES [H+]
- D-cellotriose (MNXM5664; chebi:3528), C18H32O16, charge 0, SMILES OC[C@H]1O[C@@H](O[C@H]2[C@H](O)[C@@H](O)[C@H](O[C@H]3[C@H](O)[C@@H](O)C(O)O[C@@H]3CO)O[C@@H]2CO)[C@H](O)[C@@H](O)[C@@H]1O

The same reaction in each source database:
- ModelSEED rxn29550 (TRANS-RXNAVI-26524.ce.brachyexp.CELLOTRIOSE_CELLOTRIOSE): H+ [outside] + Cellotriose [outside] = H+ [inside] + Cellotriose [inside]
